Microglial-mediated disruption of chloride homeostasis in spinal lamina I neurons gates morphine hyperalgesia
Pain and Poppies: The Good, the Bad, and the Ugly of Opioid Analgesics. Tuan Trang, et al. J Neurosci. 2015 Oct 14;35(41):13879-13888. PMC4604226, F2

Microglial-mediated disruption of chloride homeostasis in spinal lamina I neurons gates morphine hyperalgesia. In response to chronic morphine treatment, microglia residing in the spinal cord adopt a reactive state characterized by μ receptor-dependent upregulation of P2X4R expression. Activation of P2X4R causes the release of BDNF, which signals to downregulate the potassium-chloride cotransport KCC2, resulting in a dysregulation of chloride homeostasis in spinal lamina I pain signaling neurons. The P2X4R–BDNF–KCC2 pathway is not only critical for the paradoxical hyperalgesic effect of morphine but also for pain hypersensitivity after peripheral nerve injury.

Possible Homo sapiens genes, matched automatically to the figure's text: NTRK2, BDNF, SLC12A5
